Glycine biosynthesis in Geobacter sp. (strain M21)

Class: Amino-acid biosynthesis

Sub-pathway: glycine from L-serine
Step 1 of 1: Serine hydroxymethyltransferase, gene glyA (GM21_1160), UniProt C6E348, EC 2.1.2.1
  (6R)-5,10-methylene-5,6,7,8-tetrahydrofolate + glycine + H2O = (6S)-5,6,7,8-tetrahydrofolate + L-serine [RHEA:15481]
  Cofactors: pyridoxal 5'-phosphate
  Location: Cytoplasm
  Evidence for the pathway: by sequence model
